Causal activity model. Organism: Homo sapiens.

1. phosphatidylinositol transfer activity, enabled by PITPNA [PMID 14962392]
   1-phosphatidyl-1D-myo-inositol(1-) (located in cytoplasmic side of endoplasmic reticulum membrane) => 1-phosphatidyl-1D-myo-inositol(1-) (located in cytoplasmic side of trans-Golgi network membrane) [PMID 15522822, PMID 16274224]
   occurs in: cytosol [GO_REF:0000024]
   part of: phospholipid transport [PMID 16274224]

2. 1-phosphatidylinositol 4-kinase activity, enabled by PI4KB [PMID 37460527]
   1-phosphatidyl-1D-myo-inositol(1-) (located in cytoplasmic side of trans-Golgi network membrane) => 1-phosphatidyl-1D-myo-inositol 4-phosphate(3-) (located in cytoplasmic side of trans-Golgi network membrane) [PMID 37460527]
   occurs in: cytoplasmic side of trans-Golgi network membrane [PMID 37460527]
   part of: phosphatidylinositol phosphate biosynthetic process [PMID 37460527]

Gene products: PI4KB, PITPNA

Model: Phosphatidylinositol intermembrane transport enabled by PITPNA (Human)